Organisms with evidence: Rubrivivax gelatinosus, Rhodobacter capsulatus
Source: MetaCyc

Reaction steps:
1. all-trans neurosporene + H2O => 1-hydroxyneurosporene (EC 4.2.1.131)
   enzyme: neurosporene hydratase [Rubrivivax gelatinosus], encoded by crtC (P95619)
   enzyme: neurosporene dehydratase [Rhodobacter capsulatus], encoded by crtC (RCAP_rcc00682)
2. 1-hydroxyneurosporene + oxygen + a reduced unknown electron carrier => demethylspheroidene + 2 H2O + an oxidized unknown electron carrier (EC 1.14.99.M7)
   enzyme: hydroxyneurosporene desaturase [Rhodobacter capsulatus], encoded by crtD (RCAP_rcc00683); cofactors: FAD
3. S-adenosyl-L-methionine + demethylspheroidene => spheroidene + S-adenosyl-L-homocysteine + H+ (EC 2.1.1.210)
   enzyme: demethylspheroidene methyltransferase [Rhodobacter capsulatus], encoded by crtF (P0CY89)
   enzyme: demethylspheroidene methyltransferase [Rubrivivax gelatinosus], encoded by crtF (Q83YH7)
4. S-adenosyl-L-methionine + 1-hydroxyneurosporene => methoxyneurosporene + S-adenosyl-L-homocysteine + H+ (EC 2.1.1.-)
   enzyme: hydroxyneurosporene methyltransferase [Rubrivivax gelatinosus], encoded by crtF (Q83YH7)
   enzyme: hydroxyneurosporene methyltransferase [Rhodobacter capsulatus], encoded by crtF (P0CY89)
   follows step 1
5. methoxyneurosporene + oxygen + a reduced unknown electron carrier => spheroidene + 2 H2O + an oxidized unknown electron carrier (EC 1.14.99.M7)
   enzyme: methoxyneurosporene desaturase [Rhodobacter capsulatus], encoded by crtD (RCAP_rcc00683); cofactors: FAD
6. spheroidene + 2 oxygen + 4 reduced ferredoxin [iron-sulfur] cluster + 4 H+ => spheroiden-2-one + 3 H2O + 4 oxidized ferredoxin [iron-sulfur] cluster (EC 1.14.15.9)
   enzyme: spheroidene monooxygenase [Rhodobacter capsulatus], encoded by crtA (RCAP_rcc00678)
   follows step 3

Genes (4): crtC, crtD, crtF, crtA

The pathway described above is: spheroidene and spheroidenone biosynthesis

Identifier: PWY-6286
Pathway class: C40 Carotenoid Biosynthesis
Expected taxonomic range: Bacteria
